KIAA1958 (Homo sapiens): relations recorded in Comparative Toxicogenomics Database
This database curates links between chemicals and genes. Its gene-to-gene pairs are inferred by rule, often only because both genes are linked to the same chemical, so the cited papers may not show a direct effect.

KIAA1958 has its expression controlled by NOG [PMID 27188386].
KIAA1958 is affected by 2,2',4,4'-Tetrabromodiphenyl ether [PMID 19095052]; FR900359 [PMID 37730182]; Lactic Acid [PMID 30851411]; N(alpha)-methyl-L-tryptophan [PMID 31054353]; all-trans-retinoic acid [PMID 21934132]; aristolochic acid A [PMID 33212167]; atrazine [PMID 22378314]; benzo[a]pyrene [PMID 27901495]; cisplatin [PMID 27594783]; dorsomorphin [PMID 27188386]; doxorubicin [PMID 29803840]; sodium dodecyl sulfate [PMID 31734321]; trichostatin A [PMID 24935251, 26272509, 27188386]; urethane [PMID 28818685]; valproic acid [PMID 23179753, 24383497, 24935251, 25192806, 26272509, 27188386 and 1 more]; vorinostat [PMID 27188386].